XYLT2 mutation
KEGG variant 64132v1, Homo sapiens
Type: Loss of function
Gene: XYLT2  xylosyltransferase 2

Variations
* mutations; OmimVar: 608125

Networks
* Glycosaminoglycan biosynthesis (nt06029)

Diseases
* Spondyloocular syndrome (H01496)

References
* Munns CF et al. Homozygosity for frameshift mutations in XYLT2 result in a spondylo-ocular syndrome with bone fragility, cataracts, and hearing defects. Am J Hum Genet 96:971-8 (2015) PMID:26027496
